oxalylglycine
Homo sapiens, Comparative Toxicogenomics Database, MeSH C040947

Oxalylglycine results in increased expression of mRNA:
- BNIP3, HK2, NDRG1, PFKFB3 (PMID 35504338)

Oxalylglycine affects the localization of protein:
- HIF1A (PMID 35504338)

Interactions in context:
- Formaldehyde inhibits the reaction [oxalylglycine results in increased expression of BNIP3 mRNA] (PMID 35504338)
- oxalylglycine inhibits the reaction [Acetaldehyde results in decreased expression of EPAS1 protein] (PMID 35504338)
- oxalylglycine inhibits the reaction [Acetaldehyde results in decreased expression of HIF1A protein] (PMID 35504338)
- oxalylglycine results in increased expression of and results in decreased hydroxylation of HIF1A protein (PMID 35504338)
- Formaldehyde inhibits the reaction [oxalylglycine results in increased expression of HK2 mRNA] (PMID 35504338)
- Formaldehyde inhibits the reaction [oxalylglycine results in increased expression of NDRG1 mRNA] (PMID 35504338)
- Formaldehyde inhibits the reaction [oxalylglycine results in increased expression of PFKFB3 mRNA] (PMID 35504338)

Effects on cell and tissue processes:
- [oxalylglycine results in increased negative regulation of oxidoreductase activity] which results in decreased methylcytosine dioxygenase activity, in MCF-7 Cells (PMID 32105160)
- oxalylglycine results in increased negative regulation of oxidoreductase activity, in MCF-7 Cells (PMID 32105160)
- oxalylglycine promotes the reaction [bisphenol A results in increased positive regulation of cell population proliferation], in MCF-7 Cells (PMID 32105160)
- oxalylglycine promotes the reaction [bisphenol S results in increased positive regulation of cell population proliferation], in MCF-7 Cells (PMID 32105160)
- oxalylglycine results in increased positive regulation of cell population proliferation, in MCF-7 Cells (PMID 32105160)
